macoilin
KEGG ortholog K28876
Symbol: MACO1

## Genes in model organisms
* Homo sapiens (human): MACO1
* Drosophila melanogaster (fruit fly): CG30389
* Rattus norvegicus (rat): Maco1
